Text mining of the figure suggests these Homo sapiens genes: MESP2, CLOCK, HES7, TBX6, WNT3A
Text mining of the figure suggests these Mus musculus genes: Mesp2, Clock, Hes7, Tbx6, Wnt3a

Caption: In the process of vertebrate segmentation, Tbx6, Mesp2 and downstream Ripply1/2 are important genes involved in somite segmentation. Tbx6 stimulated by the Wnt and FGF pathway signaling, later induces the expression of NICD (also induced by Notch signal) and Mesp2. Mesp2 initially expressed in a restricted area (one segment length), later with the Ripply1/2, (a feed-back inhibitor to Tbx6 and Mesp2) expression in the posterior half region, which defines the future segment boundaries.
Paper: Progress and perspective of TBX6 gene in congenital vertebral malformations. Weisheng Chen, et al. Oncotarget. 2016 Aug 30;7(35):57430-57441. PMC5302999, F2
Pathway figure: Progress and perspective of TBX6 gene in congenital vertebral malformations
